Automatic matches of the figure's words to Homo sapiens gene names (unchecked): AGT, AR, ACE, GTS, CTSA, STAR, GER

Caption: The effect of local RAS on normal and leukemic hematopoiesis, as well as plasticity and systemic circulation, are shown (). Ang I, Ang II, Ac-SDKP, and Ang 1-7 are secreted in different tissues and transferred to the BM through circulation. SP is secreted from the nerve end protruding into the BM. ACE converts Ang II from Ang I and reduces bioactive SP, Ac-SDKP and Ang 1-7 (). Mas, with the Ang 1-7 receptor, is detected in the BM. Peptides in RAS can stimulate hematopoietic cells (). Furthermore, local BM RAS has a function in the development, formation, proliferation, and differentiation of hematopoietic progenitors. Angiotensin peptides and steroid hormones were symbolized in gray. Lymphoid cells cannot differentiate throughout the normal B-cell pathway (). Therefore, the leader B-cell gene undergoes epigenetic initiation and enrichment of a precursor B-cell gene programme. As a result, cell cycle progression and cell proliferation are observed in mutant cells. This leads to the enlargement of a lymphoblast population and the development of leading B cell leukemia (, , , , , ). HSPC, Hematopoietic stem/progenitor cells; ACE, Angiotensin converting enzyme; CML, Chronic myeloid leukemia; Ang, Angiotensinogen; CFU-GM/E, Colonyforming units-Granulocyte-Macrophage/erythroid; JAS/STAT, Janus kinase/Signal transduction and transcription; BC, Blood cell; Ang, Angiotensin; Preg, Pregnanolone; Prog, Progesterone; DOC, deoxycortisol; 17-OHP, 17-OH Progesterone; ACE, angiotensin I converting enzyme; ACE2, angiotensin I converting enzyme type 2; AGTR1, angiotensin II type 1 receptor; AGTR2, angiotensin II type 2 receptor; AKRIC4, aldo-ketoreductase family 1 member C4; AKRID1, aldo-ketoreductase family 1 member D1; ANPEP, alanyl-aminopeptidase; ATP6AP2, prorenin/renin receptor; CMA1, chymase 1; CPA3, carboxypeptidase A3; CTSA, cathepsin A; CTSD, cathepsin D; CTSG, cathepsin G; CYP11A1, cytochrome P450 family 11 subfamily A polypeptide 1; CYP11B1, cortisolsynthase; CYP11B2, aldosteronesynthase; CYP17A1, cytochrome P450 family 17 subfamily A polypeptide 1; CYP21A2, cytochrome P450 enzyme family 21 subfamily A polypeptide 2; DPP3, dipeptidyl-peptidase 3; ENPEP, glutamylaminopeptidase (aminopeptidase A); GR, glucocorticoidreceptor; HSD11B1, hydroxysteroid (11-beta) dehydrogenase 1; HSD11B2, hydroxysteroid (11-beta) dehydrogenase 2; IGF2R, insulin-like growth factor 2 receptor; KLK1, tissuekallikrein; LNPEP, leucyl/cystinylaminopeptidase; MAS1, MAS1 proto-oncogene; MME, membranemetallo-endopeptidase; MR, mineralocorticoidreceptor; NLN, neurolysin (metallopeptidase M3 family); PREP, prolylendopeptidase; REN, renin; RNPEP, arginylaminopeptidase (aminopeptidase B); THOP1, thimetoligopeptidase 1. Images of IGF2R36, ATP6AP237, MR38, GR39, G-protein coupled receptors (AGTR1, AGTR2, GPER, and MAS1) 40 and LNPEP41 ().
Paper: Pathobiological Interactions of Local Bone Marrow Renin-Angiotensin System and Central Nervous System in Systemic Arterial Hypertension. Rafiye Ciftciler, et al. Front Endocrinol (Lausanne). 2020;11:425. PMC7438890, F1
Pathway figure: Effect of local RAS on normal and leukemic hematopoiesis, as well as plasticity and systemic circulation, are shown ()
